The Proton-dependent Oligopeptide Transporter (POT/PTR) Family (TC 2.A.17)
============================================================

Transporter Classification Database family. Class 2: Electrochemical Potential-driven Transporters; subclass 2.A: Porters (uniporters, symporters, antiporters). Superfamily: Major Facilitator (MFS) Superfamily.

Proteins of the POT family (also called the PTR (peptide transport) family) are from animals, plants, yeast, archaea and both Gram-negative and Gram-positive bacteria. Several of these organisms possess multiple POT family paralogues. The proteins are of about 450-600 amino acyl residues in length with the eukaryotic proteins in general being longer than the bacterial proteins. They exhibit 12 putative or established transmembrane α-helical spanners. The plant homologues have been examined from phylogenetic standpoints (von Wittgenstein et al. 2014). This family is also called the solute carrier 15 family (Slc15). They utilize the proton gradient and negative membrane protential to drive the transmembrane transporter of di-/tripeptide and peptide-mimetic molecules, and they also play important roles in immunoreaction (Dong et al. 2020). Rehmannia glutinosa (Chinese foxglove) has 18 ntr1 genes encoding proteins of 419 to 601 aas with 7 - 12 TMSs. They are found primarily in the plasma membranes of various plant tissues (Gu et al. 2021). 109 members of the PTR family are encoded within the genome of tea plants (Camellia sinensis) (Wang et al. 2022).

Pairs of salt bridge interactions between transmembrane helices work in tandem to orchestrate alternating access transport within the PTR family (Newstead 2014). Key roles for residues conserved between bacterial and eukaryotic homologues suggest a conserved mechanism of peptide recognition and transport that in some cases has been subtly modified in individual species. PepT1 and PepT2, mammalian members of this family, are responsible for the uptake of many pharmaceutically important drug molecules, including antibiotics and antiviral medications. Thus, their promiscuity can be used for improving the oral bioavailability of poorly absorbed compounds (Newstead 2014). Signature peptides enabled the reliable quantification of human hepatic transporters (Mori et al. 2022). The QTAP protocol using these optimal signature peptides provides quantitative data on hepatic transporters, usable for integrated pharmacokinetic studies.

While most members of the POT family catalyze peptide transport, one is a nitrate permease and one can transport histidine as well as peptides. A nitrate permease of Arabidopsis, Chl1 (TC #2.A.17.3.1), exhibits dual affinity. When phosphorylated at threonine-101, it exhibits high affinity (50 μM) for nitrate, but when not phosphorylated, it exhibits low affinity (~5 mM) (Liu and Tsay, 2003). Some of the peptide transporters can also transport antibiotics. They function by proton symport, but the substrate:H+ stoichiometry is variable: the high affinity rat PepT2 carrier catalyzes uptake of 2 and 3H+ with neutral and anionic dipeptides, respectively, while the low affinity PepT1 carrier catalyzes uptake of one H+ per neutral peptide. In eukaryotes, some of these transporters may be in organellar membranes such as the lysosomes. Candida tropicalis oligopeptide transporters assist in the transmembrane transport of the antimicrobial peptide, CGA-N9 (Wu et al. 2023).

Di- and tripeptide transporters of the POT/PTR/NRT1 family are localized either to the tonoplast (TP) or plasma membrane (PM). A 7 amino acid fragment of the hydrophilic N-terminal region of Arabidopsis PTR2, PTR4 and PTR6 is required for TP localization and sufficient to redirect not only PM-localized PTR1 or PTR5, but also sucrose transporter SUC2 to the tonopolast (Komarova et al., 2012). L(11) and I(12) of PTR2 are essential for TP targeting, while only one acidic amino acid at position 5, 6 or 7 is required, revealing a dileucine (LL or LI) motif with at least one upstream acidic residue. Similar dileucine motifs could be identified in other plant TP transporters. Targeting to the PM required the loop between transmembrane domains 6 and 7 of PTR1 or PTR5. Deletion of either PM or TP targeting signals resulted in retention in internal membranes, indicating that PTR trafficking to these destination membranes requires distinct signals and is in both cases not by default (Komarova et al., 2012). A comprehensive genome-wide systematic characterization of the PTR family led to the identification of 193 PTR genes in the genome of Brassica napus (Rapeseed) (Zhang et al. 2020). The family exhibited high levels of genetic diversity among sub-families, and expression analyses identified a broad range of expression patterns for individual gene in response to multiple nutrient stresses, including nitrogen (N), phosphorus (P) and potassium (K+) deficiencies, as well as ammonium toxicity. Ten core genes induced in response to N stress (Zhang et al. 2020).

Both proton and ligand significantly change the conformational free-energy landscape of PepT (Batista et al. 2019). In the absence of ligand and protonation, only transitions involving inner facing (IF) and occluded (OC) states are allowed. After protonation of residue Glu300, the wider free-energy well indicates a greater conformational variability relative to the apo system, and outward facing (OF) conformations become accessible. For the Glu300 protonated holo-PepT, the presence of a second free-energy minimum suggests that OF conformations are accessible and stable. Thus, the differences in the free-energy profiles suggest that transitions toward outward-facing conformations occur only after protonation, which is likely the first step in the mechanism of peptide transport. The transmembrane proton flux drives essential steps of the full functional cycle: 1) protonation of a glutamate in TMS 7 opens the extracellular gate, allowing ligand entry; 2) inward proton flow induces the cytosolic release of the ligand by varying the protonation state of a second conserved glutamate in TMS 10; 3) proton movement between TMS 7 and TMS 10 is thermodynamically driven and kinetically permissible via water proton shuttling without the participation of ligand (Li et al. 2022).

The generalized transport reaction catalyzed by the proteins of the POT family is:

Substrate (out) + nH+ (out) → substrate (in) + nH+ (in)